MNXR123616: 6-O-cis-keto-mycolyl-trehalose O-mycolyltransferase

Reaction: 6-O-cis-keto-mycolyl-trehalose 6-phosphate + D-mannopyranosyl-1-phosphoheptaprenol = 6-O-cis-keto-mycolyl-beta-D-mannopyranosyl-1-phosphoheptaprenol + alpha,alpha-trehalose 6-phosphate
Mass and charge balanced.

The same reaction in each source database:
- MetaCyc RXN1G-810 (6-O-cis-keto-mycolyl-trehalose O-mycolyltransferase): 6-O-cis-keto-mycolyl-beta-D-mannopyranosyl-1-phosphoheptaprenol + alpha,alpha-trehalose 6-phosphate => 6-O-cis-keto-mycolyl-trehalose 6-phosphate + D-mannopyranosyl-1-phosphoheptaprenol
- ModelSEED rxn26702 (6-O-cis-keto-mycolyl-trehalose O-mycolyltransferase; RXN1G-810.c): Trehalose 6-phosphate + 6-O-cis-keto-mycolyl-beta-D-mannopyranosyl-1-phosphoheptaprenol = D-mannopyranosyl-1-phosphoheptaprenol + 6-O-cis-keto-mycolyl-trehalose-6-phosphate
